# Adipate
KEGG compound C06104
Also called: Adipic acid; Hexanedioate; Hexan-1,6-dicarboxylate; Hexanedioic acid

Properties:
- Formula: C6H10O4
- Exact mass: 146.0579
- Mol weight: 146.14

Reactions:
- Adipate semialdehyde + NADP+ + H2O <=> Adipate + NADPH + H+ (R05099, EC 1.2.1.4, 1.2.1.63)
- Adipate + CoA + ATP <=> Adipyl-CoA + AMP + Diphosphate (R06944, EC 6.2.1.-)

Pathways:
- Caprolactam degradation (map00930)
- Metabolic pathways (map01100)
- Microbial metabolism in diverse environments (map01120)
- Degradation of aromatic compounds (map01220)

Classification:
- Compounds with biological roles > Organic acids > Carboxylic acids > Dicarboxylic acids
- Lipids > FA  Fatty acyls > FA01 Fatty Acids and Conjugates > FA0117 Dicarboxylic acids

Comment:
- Same as: D08839

Cross-references:
- CAS: 124-04-9
- PubChem: 8368
- LIPIDMAPS: LMFA01170048
- KNApSAcK: C00001178
- PDB-CCD: 0L1[PDBj]
- NIKKAJI: J10.057I
